GTP cyclohydrolase I
KEGG ortholog K22391
EC: 3.5.4.16

Reactions catalysed:
GTP + H2O <=> 7,8-Dihydroneopterin 3'-triphosphate + Formate (R00424)
GTP + H2O <=> Formamidopyrimidine nucleoside triphosphate (R00428)
7,8-Dihydroneopterin 3'-triphosphate + H2O <=> 2,5-Diamino-6-(5'-triphosphoryl-3',4'-trihydroxy-2'-oxopentyl)-amino-4-oxopyrimidine (R04639)
Formamidopyrimidine nucleoside triphosphate + H2O <=> 2,5-Diaminopyrimidine nucleoside triphosphate + Formate (R05046)
2,5-Diaminopyrimidine nucleoside triphosphate <=> 2,5-Diamino-6-(5'-triphosphoryl-3',4'-trihydroxy-2'-oxopentyl)-amino-4-oxopyrimidine (R05048)

Pathways:
Folate biosynthesis (map00790)
Metabolic pathways (map01100)
Biosynthesis of cofactors (map01240)

Modules:
Tetrahydrofolate biosynthesis, GTP => THF (M00126)
PreQ1 biosynthesis, GTP => 7-Aminomethyl-7-deazaguanine (M00988)

Functional classification:
Enzymes > 3. Hydrolases > 3.5  Acting on carbon-nitrogen bonds, other than peptide bonds > 3.5.4  In cyclic amidines > 3.5.4.16  GTP cyclohydrolase I

Cross-references:
COG: COG0327
GO: 0003934

References:
Choi HP et al. Biochemical Characterization of Hypothetical Proteins from Helicobacter pylori. PLoS One 8:e66605 (2013) doi:10.1371/journal.pone.0066605
